Curated chemical-gene interactions, Comparative Toxicogenomics Database
Organism: Homo sapiens

The compound results in increased cleavage of protein:
- PARP1 (PMID 17929238)

Interactions in context:
- CYP2A6 protein affects the metabolism of and results in increased activity of the compound (PMID 11774366)
- CYP2A6 protein results in increased metabolism of the compound (PMID 12214673)
- CYP2E1 protein affects the metabolism of and results in increased activity of the compound (PMID 11774366)

Effects on cell and tissue processes:
- Ascorbic Acid inhibits the reaction [the compound results in increased apoptotic process], in HL-60 Cells (PMID 19301245)
- Ascorbic Acid inhibits the reaction [the compound results in increased apoptotic process], in Hep G2 Cells (PMID 19301245)
- diallyl disulfide inhibits the reaction [the compound results in increased apoptotic process], in HL-60 Cells (PMID 19301245)
- diallyl disulfide inhibits the reaction [the compound results in increased apoptotic process], in Hep G2 Cells (PMID 19301245)
- the compound results in increased apoptotic process, in HL-60 Cells (PMID 17929238, 19301245)
- the compound results in increased apoptotic process, in Hep G2 Cells (PMID 19301245)
- n-propyl disulfide inhibits the reaction [the compound results in increased apoptotic process], in HL-60 Cells (PMID 19301245)
- n-propyl disulfide inhibits the reaction [the compound results in increased apoptotic process], in Hep G2 Cells (PMID 19301245)
- [allyl isothiocyanate co-treated with Ascorbic Acid] inhibits the reaction [the compound results in increased cellular response to DNA damage stimulus], in Hep G2 Cells (PMID 17582584)
- Ascorbic Acid affects the reaction [indole-3-carbinol affects the reaction [the compound results in increased cellular response to DNA damage stimulus]], in Hep G2 Cells (PMID 17582584)
- Ascorbic Acid promotes the reaction [phenethyl isothiocyanate inhibits the reaction [the compound results in increased cellular response to DNA damage stimulus]], in Hep G2 Cells (PMID 17582584)
- indole-3-carbinol affects the reaction [the compound results in increased cellular response to DNA damage stimulus], in Hep G2 Cells (PMID 17582584)
- the compound results in increased cellular response to DNA damage stimulus, in Hep G2 Cells (PMID 17582584)
- phenethyl isothiocyanate inhibits the reaction [the compound results in increased cellular response to DNA damage stimulus], in Hep G2 Cells (PMID 17582584)
- Acetylcysteine inhibits the reaction [the compound results in increased reactive oxygen species biosynthetic process], in HL-60 Cells (PMID 17929238)
- Ascorbic Acid inhibits the reaction [the compound results in increased reactive oxygen species biosynthetic process], in HL-60 Cells (PMID 19301245)
- Ascorbic Acid inhibits the reaction [the compound results in increased reactive oxygen species biosynthetic process], in Hep G2 Cells (PMID 19301245)
- diallyl disulfide promotes the reaction [the compound results in increased reactive oxygen species biosynthetic process], in HL-60 Cells (PMID 19301245)
- diallyl disulfide promotes the reaction [the compound results in increased reactive oxygen species biosynthetic process], in Hep G2 Cells (PMID 19301245)
- the compound results in increased reactive oxygen species biosynthetic process, in HL-60 Cells (PMID 17929238, 19301245)
- the compound results in increased reactive oxygen species biosynthetic process, in Hep G2 Cells (PMID 19301245)
- n-propyl disulfide affects the reaction [the compound results in increased reactive oxygen species biosynthetic process], in Hep G2 Cells (PMID 19301245)
- n-propyl disulfide inhibits the reaction [the compound results in increased reactive oxygen species biosynthetic process], in HL-60 Cells (PMID 19301245)

Compound: N-nitrosopiperidine (MeSH C002743)
